pimples
KEGG ortholog K16828
Symbol: PIM

[Functional classification]
KEGG Orthology (KO) > Brite Hierarchies > Protein families: genetic information processing > Chromosome and associated proteins
Chromosome and associated proteins > Eukaryotic type > Sister chromatid separation proteins > Securin and associated proteins

[Genes in model organisms]
Drosophila melanogaster (fruit fly): pim

[References]
Jager H et al. Drosophila separase is required for sister chromatid separation and binds to PIM and THR. Genes Dev 15:2572-84 (2001) PMID:11581162
